Complex: Pallidin-Mu complex
Species: Mus musculus
Database: CORUM
Description: The authors propose that BLOC-1 mediates the biogenesis of lysosome-related organelles by a mechanism that may involve self-assembly and interaction with the actin cytoskeleton.
Synonyms: BLOC-1 complex
Functions: lysosome organization; vacuole organization
Cell line: skin
Purification: coimmunoprecipitation
Reference: PMID 12019270

Subunits (2):
- Bloc1s6 (biogenesis of lysosomal organelles complex-1, subunit 6, pallidin): Biogenesis of lysosome-related organelles complex 1 subunit 6
- Bloc1s5 (biogenesis of lysosomal organelles complex-1, subunit 5, muted): Biogenesis of lysosome-related organelles complex 1 subunit 5
